METTL22: pathway-derived functional interactions
Reactome functional interaction network. Organism: Homo sapiens.

- METTL22 acts on [catalysis] KIN.